Regulator: CEBPA (CCAAT enhancer binding protein alpha)
Organism: Homo sapiens
Source: CollecTRI2 (part 1 of 2)
Regulator class: DNA-binding transcription factor
Content: signed links from curated resources and from text mining of abstracts (ExTRI2); counts in brackets are statements of an increase or a decrease

Activated targets (390):
- ABCA1 (ATP binding cassette subfamily A member 1): ExTRI2; PMID 31988050
- ABCA3: ExTRI2, TFactS (2 up, 0 down); PMID 17890326
- ABCB1: ExTRI2, TFactS, DoRothEA_A; PMID 7961962
- ABCG1: ExTRI2; PMID 31988050
- ABL1: ExTRI2; PMID 32214204
- ACACA: ExTRI2, TFactS, DoRothEA_A; PMID 7908293
- ACAT2: ExTRI2; PMID 27688151
- ACE: ExTRI2, DoRothEA_A; PMID 29844424, 32494933
- ACLY: ExTRI2; PMID 15319454
- ADH1A (alcohol dehydrogenase 1A (class I), alpha polypeptide): ExTRI2, TFactS (4 up, 0 down); PMID 8634148, 2050667
- ADH1B: ExTRI2, TFactS, NTNU Curated, DoRothEA_A (10 up, 0 down); PMID 1620113, 2169444, 8172654, 2167445, 2050667
- ADH1C (alcohol dehydrogenase 1C (class I), gamma polypeptide): ExTRI2, TFactS, NTNU Curated (4 up, 0 down); PMID 1620113, 8634148, 2050667
- ADH4: ExTRI2; PMID 9570155
- ADIPOQ: ExTRI2, TFactS, GOA, NTNU Curated (29 up, 3 down); PMID 17090532, 19932681, 18931025, 15919796, 18765514, 10598019, 15504955, 12927809 and 17 more
- ADRB3: ExTRI2, NTNU Curated (5 up, 1 down); PMID 11024036, 23798383, 30389661, 34847077, 34245608
- AFP: ExTRI2, HTRI, TRRUST, TFactS, NTNU Curated, DoRothEA_A (12 up, 1 down); PMID 17188819, 15924879, 1377818, 7518671, 7549116, 15373210, 1378295, 26773721 and 4 more
- AGT: ExTRI2, NTNU Curated, DoRothEA_A (7 up, 3 down); PMID 19564408, 24191285, 9621116, 2174352, 7951412, 12145290, 15630592
- AHSG: ExTRI2 (3 up, 0 down); PMID 10672033, 14530444, 9602019
- AIFM1: ExTRI2 (2 up, 0 down); PMID 21664907, 23833041
- AKR1A1: ExTRI2; PMID 2167445, 14667815
- ALB: ExTRI2, TRRUST, TFactS, NTNU Curated, DoRothEA_A (42 up, 8 down); PMID 10542249, 8288579, 10198916, 8703043, 16452305, 16608438, 19932685, 8314088 and 27 more
- ALDH1A1: ExTRI2; PMID 10995752
- ALDOB: GEREDB, NTNU Curated; PMID 12034748, 7843280
- ALOX5AP: ExTRI2, HTRI, TFactS, DoRothEA_A (2 up, 0 down); PMID 12571239, 21495793
- AMELX: TFactS, NTNU Curated (10 up, 0 down); PMID 10766866, 16595692, 16674681, 10859305, 17704518, 23398885
- AMELY: Pavlidis2021; PMID 16674681
- ANXA1: ExTRI2, NTNU Curated; PMID 17464329
- ANXA3: ExTRI2; PMID 36132983
- APCS: ExTRI2; PMID 10880233
- APEH: ExTRI2; PMID 14630918
- APOA1: ExTRI2, TFactS, GEREDB, DoRothEA_A (2 up, 1 down); PMID 15109267, 1900840, 27618583, 8175747
- APOB: ExTRI2, TFactS, GEREDB, NTNU Curated, DoRothEA_A (10 up, 2 down); PMID 9921275, 8344962, 1545795, 2161847, 11229886, 2258060, 8557677, 25875015 and 1 more
- APOC3: ExTRI2, TFactS, DoRothEA_A; PMID 2161843, 15109267
- APOE: ExTRI2; PMID 36776072, 11229886
- APOF: ExTRI2 (3 up, 0 down); PMID 25726912
- ARG1: ExTRI2, TFactS, GEREDB (4 up, 0 down); PMID 12359078, 15465791, 31016736
- ASNS: ExTRI2, GEREDB; PMID 15048083, 23403946
- ATF3: ExTRI2 (4 up, 0 down); PMID 16989641, 23269699, 16326703, 20581861, 17042743
- AVPR2 (arginine vasopressin receptor 2): ExTRI2; PMID 31309319
- AXL: ExTRI2; PMID 6552317
- BAX: ExTRI2; PMID 23833041
- BCL2: ExTRI2, TRRUST, TFactS, IntAct, NTNU Curated, DoRothEA_A (24 up, 5 down); PMID 12970736, 18987666, 23814099, 16254192, 15713621, 21346255, 33471067, 26823765 and 3 more
- BCL2L11: ExTRI2; PMID 27161125
- BDNF: ExTRI2; PMID 17254333
- BECN1: ExTRI2 (2 up, 0 down); PMID 34217716, 36132983, 31938250
- BGLAP: ExTRI2; PMID 12952188, 16720721, 14739291
- BRD4: ExTRI2; PMID 26974661
- C6: NTNU Curated; PMID 8805625
- C7: NTNU Curated; PMID 12595902
- CA6: ExTRI2 (2 up, 0 down); PMID 9858573
- CAMP: ExTRI2, GEREDB (11 up, 3 down); PMID 12515729, 25078430, 23856934, 23230267, 29780383, 30387140, 26304030, 21832078 and 1 more
- CASP10: ExTRI2; PMID 23833041
- CASP8: ExTRI2, GEREDB (2 up, 0 down); PMID 18987666, 23833041
- CAT: ExTRI2 (3 up, 2 down); PMID 34676202, 12641495, 21737519, 8855951, 1429586, 8075306
- CCL2 (C-C motif chemokine ligand 2): ExTRI2, TRRUST, GOA, CytReg (6 up, 2 down); PMID 24429361, 27644413, 10748205
- CCL3: ExTRI2, TFactS, NTNU Curated; PMID 12560229, 36378535
- CCL5: ExTRI2, TFactS, CytReg (9 up, 0 down); PMID 11259372, 24658403, 24244375, 11413310
- CCND2: ExTRI2; PMID 9339900
- CCNY: ExTRI2; PMID 26161966
- CCR2 (C-C motif chemokine receptor 2): ExTRI2, TFactS, NTNU Curated; PMID 18363963, 18587271
- CCR7: ExTRI2; PMID 19545899
- CD14: ExTRI2; PMID 26397153
- CD33: ExTRI2, GEREDB (2 up, 0 down); PMID 19259613
- CD36: ExTRI2, NTNU Curated (4 up, 0 down); PMID 18263877
- CD3E: ExTRI2; PMID 36001923
- CD79A: ExTRI2; PMID 24076158
- CD86: ExTRI2; PMID 37361037
- CDH1: ExTRI2; PMID 30675263
- CDH11: ExTRI2 (2 up, 0 down); PMID 8643605, 18498477
- CDKN1A: ExTRI2, TFactS, GEREDB, NTNU Curated, DoRothEA_A (38 up, 4 down); PMID 8846917, 15466360, 9442037, 12502863, 9372966, 15041706, 12885907, 30643190 and 14 more
- CEBPA: TFactS, SIGNOR, NTNU Curated (12 up, 0 down); PMID 19380823, 11283671, 8346250, 23981481, 12502863, 12885907, 8493090, 12032776 and 3 more
- CEBPB (CCAAT enhancer binding protein beta): ExTRI2, GEREDB, NTNU Curated (8 up, 1 down); PMID 20659895, 24216764, 10542314, 9334201, 12036869, 9918941, 10022857, 29966306 and 2 more
- CEBPD: ExTRI2 (2 up, 1 down); PMID 22324440, 17060461, 20190400
- CEBPE: ExTRI2, GEREDB, NTNU Curated (13 up, 0 down); PMID 17934488, 11278928, 11929766, 14636649, 12032776, 35739121, 33901013, 30952671 and 6 more
- CENPV: ExTRI2; PMID 36124714
- CES1 (carboxylesterase 1): ExTRI2, HTRI, NTNU Curated, DoRothEA_A (7 up, 0 down); PMID 18305377, 15752068
- CETP: ExTRI2, DoRothEA_A (5 up, 0 down); PMID 1429586, 10487481
- CFLAR: TFactS, NTNU Curated (3 up, 0 down); PMID 18987666
- CHI3L1: ExTRI2; PMID 23226395
- CLDN5: ExTRI2 (6 up, 0 down); PMID 32673519
- CLEC4E: ExTRI2; PMID 21072215
- CNTN1: ExTRI2; PMID 16530705
- COL1A2: ExTRI2; PMID 10629048
- COMT: ExTRI2, NTNU Curated, DoRothEA_A (2 up, 0 down); PMID 8672242
- COPS5: ExTRI2, Pavlidis2021 (2 up, 0 down); PMID 21689417
- CPB2: ExTRI2, NTNU Curated (3 up, 0 down); PMID 12000765
- CPOX: ExTRI2; PMID 23686770
- CPS1: ExTRI2, NTNU Curated, DoRothEA_A (14 up, 1 down); PMID 1511897, 19272383, 9774647, 31016736, 9058209, 26075008, 1511902
- CPT1A: ExTRI2; PMID 30945396
- CRH: ExTRI2 (2 up, 0 down); PMID 9406848
- CRMP1: ExTRI2, TRRUST, TFactS, NTNU Curated, DoRothEA_A (5 up, 1 down); PMID 18524846
- CRP: ExTRI2 (5 up, 1 down); PMID 10880233, 17513780, 14522018, 17595889, 11160296, 11035101, 17335903, 29644527 and 3 more
- CSF2RA: ExTRI2, TRRUST; PMID 7565736, 26397153
- CSF2RB (colony stimulating factor 2 receptor subunit beta): ExTRI2 (2 up, 0 down); PMID 10453008
- CSF3R: ExTRI2, TRRUST, GOA, NTNU Curated, DoRothEA_A (24 up, 0 down); PMID 10453008, 10233885, 11830484, 20864248, 8695841, 11753385, 11978795, 9012825 and 15 more
- CSN1S1: ExTRI2 (2 up, 0 down); PMID 11500914, 15778982
- CST8: ExTRI2 (3 up, 0 down); PMID 11673262, 15115732, 12479114
- CTSG: ExTRI2; PMID 16019164
- CTSK: ExTRI2, NTNU Curated (4 up, 0 down); PMID 23580622, 29149533, 29083488, 29032174
- CTSL: ExTRI2, NTNU Curated (4 up, 1 down); PMID 21687683, 20536385
- CXCL1: ExTRI2; PMID 29180440
- CXCL12: ExTRI2, CytReg (2 up, 0 down); PMID 25453873
- CXCL2 (C-X-C motif chemokine ligand 2): ExTRI2; PMID 25447519
- CXCL8: ExTRI2, TFactS, CytReg, GEREDB, NTNU Curated, DoRothEA_A (39 up, 1 down); PMID 8999951, 18199703, 22685373, 25119735, 25316445, 20388952, 24721762, 26521741 and 30 more
- CXCR3: ExTRI2 (2 up, 0 down); PMID 28100749
- CYP19A1: ExTRI2, NTNU Curated (2 up, 0 down); PMID 11994385, 21741436
- CYP24A1: ExTRI2; PMID 15601867
- CYP2A13: ExTRI2 (2 up, 0 down); PMID 17148654
- CYP2A6: ExTRI2, NTNU Curated (2 up, 0 down); PMID 15671201
- CYP2B6: ExTRI2, NTNU Curated (4 up, 0 down); PMID 20624854, 9708908, 20622021
- CYP2C9: ExTRI2, NTNU Curated (2 up, 0 down); PMID 19702536, 9708908, 26679606
- CYP2D6: ExTRI2, NTNU Curated (4 up, 0 down); PMID 22355045, 9708908, 8289814
- CYP2E1: ExTRI2 (2 up, 0 down); PMID 26679606, 7710685
- CYP2J2: ExTRI2; PMID 26493931
- CYP3A4: ExTRI2, TRRUST, NTNU Curated, DoRothEA_A (19 up, 0 down); PMID 15100175, 12695546, 15778453, 12542705, 9204410, 12873812, 12167569, 25451687 and 3 more
- DAPK2: ExTRI2, NTNU Curated (3 up, 0 down); PMID 24038216
- DDIT3: ExTRI2 (9 up, 0 down); PMID 22293175, 16597647, 9211906, 14575689, 1400365, 15327748, 17166886, 10982836 and 6 more
- DDIT4: ExTRI2; PMID 19439225
- DDR2: ExTRI2; PMID 20564243
- DGAT1: ExTRI2; PMID 29024407
- DGAT2: ExTRI2, GEREDB, NTNU Curated; PMID 20416398, 17504763, 32506038
- DIO2: ExTRI2, NTNU Curated (2 up, 0 down); PMID 22689263
- DNAH8 (dynein axonemal heavy chain 8): ExTRI2; PMID 16452305
- DSC1 (desmocollin 1): ExTRI2; PMID 15030314
- DSC3: ExTRI2, NTNU Curated (2 up, 0 down); PMID 15030314
- DUSP1: ExTRI2; PMID 18682532
- EBF1: ExTRI2 (4 up, 0 down); PMID 33332417
- EBP: ExTRI2; PMID 9212164
- EGFR: ExTRI2; PMID 27050434
- EGR1: ExTRI2; PMID 17254333, 37532789
- EGR2: ExTRI2; PMID 17254333
- ELANE: ExTRI2, TRRUST, TFactS, SIGNOR, NTNU Curated, DoRothEA_A (17 up, 0 down); PMID 19620402, 16247445, 12949251, 17360796, 8756629, 14594802, 9192779, 17347301 and 6 more
- EPHX1: ExTRI2, GEREDB, NTNU Curated (8 up, 0 down); PMID 15150264, 23714182, 25992604
- EREG: ExTRI2; PMID 36202915
- ETS1: ExTRI2; PMID 24752325
- EVI2B: ExTRI2; PMID 28186500, 37584733, 29991745
- F10: ExTRI2; PMID 18390877
- F9: ExTRI2, HTRI, TRRUST, SIGNOR, DoRothEA_A (7 up, 0 down); PMID 8075306, 2342576
- FABP1: ExTRI2, NTNU Curated (4 up, 2 down); PMID 23318274, 16321657, 26637457
- FABP4: ExTRI2, TFactS, NTNU Curated (11 up, 1 down); PMID 15110775, 15158467, 25049900, 1681537, 9030601, 27976976, 21082272, 9880671 and 9 more
- FAS: ExTRI2, TFactS, DoRothEA_A (2 up, 0 down); PMID 12525499, 27868125
- FASN: ExTRI2, GEREDB, DoRothEA_A (7 up, 1 down); PMID 15319454, 33471067, 16543372, 22675511, 30776459, 12538620, 22563885, 21945192 and 4 more
- FBP1 (fructose-bisphosphatase 1): ExTRI2 (3 up, 0 down); PMID 29566023, 33122826
- FBXO3: ExTRI2; PMID 22675511
- FCAR: ExTRI2, NTNU Curated (8 up, 0 down); PMID 15928042, 12594283, 20522024, 24076158
- FCER2: ExTRI2 (2 up, 0 down); PMID 9796920
- FLT3: ExTRI2, NTNU Curated; PMID 23340802, 26382271, 32214204
- FMO3: ExTRI2; PMID 18555208
- FOLR1: ExTRI2, NTNU Curated; PMID 20817090
- FOS: ExTRI2, NTNU Curated (7 up, 2 down); PMID 17254333, 8294101, 23580622, 10531366, 29122885, 29083488, 1766666
- FOSB: ExTRI2, NTNU Curated; PMID 21820506, 21543584
- FOXA2: ExTRI2, TFactS, DoRothEA_A (5 up, 0 down); PMID 15205324, 7547510, 16440369
- FOXO1 (forkhead box O1): ExTRI2; PMID 17627282
- FOXO3: ExTRI2 (2 up, 0 down); PMID 27161125, 35870701, 20659895
- FTO: ExTRI2, SIGNOR (6 up, 1 down); PMID 24877091, 36161325, 30279140
- FUT4: ExTRI2 (2 up, 0 down); PMID 24076158, 20101026
- G6PC1: ExTRI2, TFactS, NTNU Curated; PMID 15388792, 16543372, 9369482
- GABPA: ExTRI2; PMID 8628259
- GADD45A: ExTRI2, TFactS, DoRothEA_A (5 up, 0 down); PMID 10025511, 8668205, 31953319
- GDF15: ExTRI2; PMID 34208730
- GFI1: ExTRI2, SIGNOR, GEREDB (6 up, 2 down); PMID 20924107, 25753223, 24752325, 28202548
- GGH: ExTRI2; PMID 8702932
- GH1: ExTRI2, GEREDB, NTNU Curated (4 up, 0 down); PMID 11914124, 8702932, 11579200
- GJA1: ExTRI2 (2 up, 0 down); PMID 26450928
- GLA: ExTRI2; PMID 9862705
- GLS2: TFactS, DoRothEA_A (2 up, 0 down); PMID 12444921
- GLUL: ExTRI2; PMID 11795880
- GPAM (glycerol-3-phosphate acyltransferase, mitochondrial): ExTRI2, NTNU Curated (6 up, 0 down); PMID 22634312, 30552141, 32933750
- GPD2: ExTRI2; PMID 17084379
- GPX4: ExTRI2, TFactS, NTNU Curated, DoRothEA_A; PMID 21252226
- GRK6: ExTRI2; PMID 30984536
- GSTA2: ExTRI2; PMID 21596890
- GSTZ1: ExTRI2, GEREDB (3 up, 0 down); PMID 16376852
- HAMP: ExTRI2, TRRUST, GOA, SIGNOR, NTNU Curated, DoRothEA_A (19 up, 4 down); PMID 18671304, 16946298, 12183449, 18326822, 16433737, 22869521, 14704284, 30328580 and 16 more
- HAS3: ExTRI2; PMID 25843802
- HBB: ExTRI2; PMID 8663270
- HDAC1: ExTRI2 (2 up, 1 down); PMID 37361037, 38229308, 24731470
- HFE: ExTRI2; PMID 15467009
- HGF: ExTRI2; PMID 9020096, 9315634
- HK3 (hexokinase 3): ExTRI2, TRRUST (2 up, 0 down); PMID 24584857
- HMGB1: ExTRI2, TFactS, DoRothEA_A (3 up, 0 down); PMID 23534754
- HMGCR: ExTRI2 (3 up, 0 down); PMID 23063590, 29718709
- HMMR: ExTRI2 (3 up, 0 down); PMID 33061798
- HMOX1: ExTRI2, GEREDB, NTNU Curated (9 up, 1 down); PMID 20348279, 22689023, 7546768
- HNF4A: ExTRI2, TFactS, DoRothEA_A (3 up, 0 down); PMID 11522818, 37820926, 12083813
- HP: ExTRI2, HTRI, TFactS, NTNU Curated, DoRothEA_A (6 up, 1 down); PMID 12074569, 16172914, 14661730, 19545490, 14697342, 19952271
- HPN: ExTRI2, GEREDB; PMID 10411637
- HSD11B1: ExTRI2, TFactS, SIGNOR, NTNU Curated (14 up, 0 down); PMID 19088256, 10906322, 17951535, 18765514, 22662254, 7207396, 16837116, 15613680 and 1 more
- HSD17B10: ExTRI2; PMID 20638476
- HSD17B11: ExTRI2, TRRUST, NTNU Curated, DoRothEA_A (5 up, 0 down); PMID 21549806, 20638476
- HSPA4: ExTRI2, TRRUST, DoRothEA_A (2 up, 0 down); PMID 2247079, 7553870
- ICAM1: ExTRI2, TRRUST, DoRothEA_A (5 up, 0 down); PMID 9916895, 9445067, 14572618, 9831247, 9192770, 7642556
- ICAM3 (intercellular adhesion molecule 3): ExTRI2; PMID 22479382
- IFNB1: ExTRI2; PMID 34695651
- IGF1 (insulin like growth factor 1): ExTRI2, TRRUST, TFactS, DoRothEA_A (6 up, 1 down); PMID 7708053, 26187065, 26706220, 11825899
- IGF2: ExTRI2, HTRI, TRRUST, TFactS, DoRothEA_A (7 up, 0 down); PMID 7659086, 1620607, 22341662
- IGFBP2: ExTRI2; PMID 22410287
- IGFBP5: ExTRI2, GEREDB, NTNU Curated (8 up, 0 down); PMID 20583135, 20127863, 18809517, 10499512, 15777798
- IL10: ExTRI2, TRRUST, TFactS, CytReg, DoRothEA_A (7 up, 4 down); PMID 12219016, 12493739, 27619993, 23814099, 22469463, 17525287, 16871431, 30852139
- IL1B: ExTRI2 (5 up, 0 down); PMID 10228013, 36124714, 34211022, 18308397, 20336759
- IL1RN: ExTRI2; PMID 9185517
- IL3: ExTRI2, TRRUST, TFactS, DoRothEA_A; PMID 10453008
- IL34: ExTRI2 (4 up, 0 down); PMID 31621133
- IL36A: ExTRI2 (3 up, 0 down); PMID 34697411, 26066982
- IL4: ExTRI2, TFactS, CytReg, NTNU Curated, DoRothEA_A (9 up, 1 down); PMID 21454593, 8530153, 11009091, 15922518, 15199473, 9686601
- IL5: ExTRI2, TRRUST, TFactS, DoRothEA_A (3 up, 0 down); PMID 10453008, 15271374, 11745390
- IL6: ExTRI2, TRRUST, TFactS, GEREDB, NTNU Curated, DoRothEA_A (35 up, 6 down); PMID 11975924, 15158360, 10748205, 19965598, 12200447, 35961310, 16670028, 11278956 and 33 more
- IL6R: ExTRI2 (3 up, 0 down); PMID 35961310, 14960573, 23929703
- INSR (insulin receptor): ExTRI2, TRRUST, NTNU Curated, DoRothEA_A (5 up, 0 down); PMID 8288055, 1993067, 7983788
- IRF8: ExTRI2; PMID 34398343
- IRS1: ExTRI2, DoRothEA_A (2 up, 0 down); PMID 12637982
- ITGAM: ExTRI2 (6 up, 1 down); PMID 26397153, 25855601, 18302931, 24076158, 33194086, 23974200
- ITGAX: ExTRI2, TRRUST, TFactS, NTNU Curated, DoRothEA_A (10 up, 0 down); PMID 9360988, 12935984, 9250811, 9295016
- ITGB6: ExTRI2; PMID 25816241
- IVL: ExTRI2, TFactS, NTNU Curated (4 up, 0 down); PMID 12080077, 10037704, 16374477, 10970794, 32945375, 12692227
- KDM1A: ExTRI2; PMID 26974661
- KLF15: ExTRI2; PMID 15664998, 26692489
- KLF4: ExTRI2 (2 up, 0 down); PMID 26974661
- KLF5: ExTRI2 (4 up, 1 down); PMID 24584857, 25753223, 27207790, 30675263, 24752325
- KLRK1: ExTRI2; PMID 35003895
- KPNA3: ExTRI2; PMID 32814091
- KRT10: ExTRI2, NTNU Curated (6 up, 0 down); PMID 10588870, 32945375, 19749746
- LBP: ExTRI2, DoRothEA_A; PMID 8668165
- LCN2: ExTRI2 (7 up, 0 down); PMID 32376831, 23162623, 34439364, 24570342, 17490638, 12515729, 20220144
- LEP: ExTRI2, TRRUST, TFactS, NTNU Curated, DoRothEA_A (19 up, 3 down); PMID 21983012, 9030601, 9790921, 21304902, 16461934, 23544093, 8570651, 11340085 and 12 more
- LGALS1: ExTRI2, NTNU Curated (4 up, 0 down); PMID 21880716
- LIPA: ExTRI2; PMID 26362599
- LIPE: ExTRI2 (4 up, 0 down); PMID 26362599
- LIPN (lipase family member N): ExTRI2 (3 up, 0 down); PMID 35082200
- LNP1: NTNU Curated; PMID 9418879
- LOX: ExTRI2; PMID 10643973
- LOXL1: ExTRI2; PMID 32424143
- LPIN1 (lipin 1): ExTRI2, TFactS, NTNU Curated (3 up, 0 down); PMID 18930917, 30210572
- LPL: ExTRI2, TFactS (2 up, 0 down); PMID 18765514, 21082272, 21619898, 15572034, 27867269
- LRPAP1: ExTRI2, NTNU Curated (8 up, 0 down); PMID 12477864, 12915572
- LTC4S: ExTRI2; PMID 21495793
- LTF: ExTRI2, HTRI, NTNU Curated, DoRothEA_A (2 up, 1 down); PMID 12522000, 22184527, 10556201, 12515729
- MAPK1: ExTRI2; PMID 20194724
- MARCO: ExTRI2; PMID 21072215
- MAT1A: ExTRI2, GEREDB; PMID 20146079
- MBP: ExTRI2; PMID 10438731, 12202480
- MC5R: ExTRI2, GEREDB (2 up, 0 down); PMID 20352127
- MDM2: ExTRI2; PMID 18519798
- MEIS1 (Meis homeobox 1): ExTRI2; PMID 15103390
- MIMT1: ExTRI2 (7 up, 0 down); PMID 8657104, 8654374, 12032776, 7884901, 9614080
- MIR100 (microRNA 100): ExTRI2 (3 up, 0 down); PMID 26404754
- MIR122: ExTRI2, NTNU Curated (9 up, 0 down); PMID 21038412, 31561740, 24653623, 23178710, 24531873, 26933995
- MIR128-1: ExTRI2; PMID 36880288
- MIR134: ExTRI2; PMID 26823765
- MIR144: ExTRI2; PMID 31724712
- MIR181A1: NTNU Curated; PMID 23100311
- MIR203A: ExTRI2; PMID 28640877
- MIR223: ExTRI2, GEREDB, NTNU Curated (5 up, 1 down); PMID 20018373, 16325577, 30171089, 25181337, 23974200, 20029046, 25753223, 24333181 and 2 more
- MIR26A1: ExTRI2, GEREDB (2 up, 0 down); PMID 20525681, 26469406
- MIR27A: ExTRI2; PMID 23449803
- MIR301B: ExTRI2; PMID 26923288
- MIR30C1: ExTRI2 (3 up, 0 down); PMID 23974200
- MIR34A: ExTRI2 (2 up, 0 down); PMID 20889924, 23974200, 24481728
- MIR378A: ExTRI2; PMID 24923530
- MIR661: ExTRI2, NTNU Curated (2 up, 0 down); PMID 19584269
- MMP1: ExTRI2, NTNU Curated (4 up, 0 down); PMID 19723873, 17921324, 16714289, 16453302
- MMP13: ExTRI2 (2 up, 0 down); PMID 22095691, 20048163, 10629048
- MMP8: ExTRI2, GEREDB (2 up, 0 down); PMID 12515729, 15661397
- MPO: ExTRI2, NTNU Curated (6 up, 1 down); PMID 18363963, 18435917, 11368439, 8855267, 11588034, 21674360, 12032776, 9614080
- MSTN: ExTRI2, NTNU Curated (2 up, 0 down); PMID 18334608, 20844262, 31096217
- MT2A: ExTRI2, GEREDB, NTNU Curated (3 up, 0 down); PMID 17363595
- MTAP: ExTRI2; PMID 31450033
- MTG1: ExTRI2; PMID 1328227
- MXD1: ExTRI2 (2 up, 0 down); PMID 21345218
- NCOA1 (nuclear receptor coactivator 1): ExTRI2; PMID 27842582
- NEAT1: ExTRI2 (6 up, 2 down); PMID 33901013, 29111326
- NF1: ExTRI2, NTNU Curated (2 up, 0 down); PMID 18440323, 15988004
- NFATC1: ExTRI2 (3 up, 0 down); PMID 29083488, 23580622
- NFATC2: ExTRI2; PMID 16500900
- NFKB1: ExTRI2, TFactS, NTNU Curated (5 up, 1 down); PMID 19380823, 21346255, 21813505
- NFKBIZ: ExTRI2; PMID 35537286
- NGF: ExTRI2 (2 up, 0 down); PMID 31980031
- NOS2: ExTRI2, TFactS, NTNU Curated (11 up, 1 down); PMID 14754879, 21539866, 10198420, 19323834, 15702246, 29070836, 19856917, 16146692 and 2 more
- NQO1: ExTRI2; PMID 22249251
- NR2C2: ExTRI2; PMID 19618297
- NR4A1 (nuclear receptor subfamily 4 group A member 1): ExTRI2; PMID 18996961
- NRN1: ExTRI2; PMID 16081067
- ODF2: ExTRI2; PMID 23458833
- ORM1: ExTRI2, TFactS, NTNU Curated (2 up, 0 down); PMID 9872941
- OSR2: ExTRI2, GEREDB; PMID 16436053, 22542937
- OTC: ExTRI2; PMID 31016736
- OXTR: ExTRI2, GEREDB, NTNU Curated (4 up, 0 down); PMID 15494465, 21734268, 16569740
- P2RX7: ExTRI2; PMID 25403356
- PC: ExTRI2; PMID 21109193
- PCAT4: ExTRI2; PMID 17468839
- PCK1: ExTRI2, TRRUST, TFactS, GEREDB, NTNU Curated, DoRothEA_A (16 up, 2 down); PMID 12237288, 12560325, 10224054, 10854692, 7935427, 9867832, 8093246, 10681569 and 7 more
- PCK2: ExTRI2, TRRUST, TFactS, DoRothEA_A (19 up, 1 down); PMID 11042264, 16807249, 9867832, 11085926, 26383638, 11997389, 9078282, 17094771 and 6 more
- PECAM1: ExTRI2; PMID 25195540, 8955189
- PER1: ExTRI2; PMID 17994337
- PER2: ExTRI2, SIGNOR, NTNU Curated, DoRothEA_A (6 up, 0 down); PMID 22260161, 15985538, 19926610, 23833041
- PIK3C2A: ExTRI2 (2 up, 0 down); PMID 36132983
- PIN1: ExTRI2, NTNU Curated (3 up, 0 down); PMID 20376080
- PIWIL3 (piwi like RNA-mediated gene silencing 3): ExTRI2; PMID 29464001
- PLA2G1B: ExTRI2; PMID 16500900
- PLA2G2A: ExTRI2, GEREDB (2 up, 0 down); PMID 15802623, 19850938
- PLD1: ExTRI2, NTNU Curated; PMID 19950202
- PLIN2: ExTRI2 (5 up, 0 down); PMID 28560057
- PLIN5: NTNU Curated (4 up, 0 down); PMID 22902957
- POU1F1: ExTRI2; PMID 17380130
- PPARG (peroxisome proliferator activated receptor gamma): ExTRI2, TFactS, NTNU Curated, DoRothEA_A (42 up, 10 down); PMID 15632071, 16580992, 19059241, 15110775, 15158467, 20725087, 22553076, 9367890 and 36 more
- PPARGC1A: ExTRI2; PMID 18467525, 34298689, 15178647, 17584738
- PPIF: ExTRI2 (3 up, 0 down); PMID 37949231
- PRL: ExTRI2, TRRUST, NTNU Curated (15 up, 0 down); PMID 17187171, 10499509, 11340077, 16908544, 12554749, 10455153, 12554785, 29735004 and 3 more
- PRLR (prolactin receptor): ExTRI2 (2 up, 0 down); PMID 21238538
